DUMP biosynthesis in Eremothecium gossypii (strain ATCC 10895 / CBS 109.51 / FGSC 9923 / NRRL Y-1056) (Yeast) (Ashbya gossypii)

Class: Pyrimidine metabolism

Sub-pathway: dUMP from dCTP (dUTP route)
Step 2 of 2: Deoxyuridine 5'-triphosphate nucleotidohydrolase, gene DUT1 (AGR249C), UniProt Q74ZF0, EC 3.6.1.23
  dUTP + H2O => dUMP + diphosphate + H(+) [RHEA:10248]
  Cofactors: Mg(2+)
  Function: Involved in nucleotide metabolism via production of dUMP, the immediate precursor of thymidine nucleotides, and decreases the intracellular concentration of dUTP so that uracil cannot be incorporated into DNA.
